MNXR104619: Modeling: demand reaction (succ c)

Reaction: succinate [side 1] = succinate [side 2]
Mass and charge balanced. Transport between compartments.
Compounds:
- succinate (MNXM25; chebi:30031), C4H4O4, charge -2, SMILES O=C([O-])CCC(=O)[O-]

The same reaction in each source database:
- BiGG DM_succ_c (Modeling: demand reaction (succ c)): Succinate [model boundary] = Succinate [cytosol]
- BiGG EX_succ_e (Succinate exchange): Succinate [model boundary] = Succinate [extracellular]
- BiGG SUCCt (Succinate transport via diffusion): Succinate [cytosol] = Succinate [extracellular]
- BiGG SUCCt1pp (Succinate transport via diffusion in (periplasm)): Succinate [cytosol] = Succinate [periplasm]
- BiGG SUCCtex (Succinate transport via diffusion (extracellular to periplasm)): Succinate [periplasm] = Succinate [extracellular]
- BiGG SUCCtmt: Succinate [cytosol] = Succinate [mitochondrion]
- BiGG SUCCtp (Succinate transporter, peroxisome): Succinate [peroxisome] = Succinate [cytosol]
- ModelSEED rxn09271 (succinate transport via diffusion (extracellular to periplasm); EX_succ_e; JM_Cre_731; SUCCtex; succinate transport via diffusion): Succinate [inside] = Succinate [outside]
- ModelSEED rxn10952 (TRANS-RXNAVI-26408.ce.brachyexp.SUC_SUC; EX_succ_e; JM_Cre_731; succinate transport via diffusion): Succinate [outside] = Succinate [inside]
- ModelSEED rxn31086 (SucEquiv; EX_succ_e; JM_Cre_731; succinate transport via diffusion): Succinate [outside] = Succinate [inside]
- ModelSEED rxn31199 (R_TCX15; EX_succ_e; JM_Cre_731; succinate transport via diffusion): Succinate [inside] = Succinate [outside]
- ModelSEED rxn32514 (EX_succ_e; JM_Cre_731; TR_met1128_c_g; succinate transport via diffusion): Succinate [inside] = Succinate [outside]
- ModelSEED rxn34091 (JM_Cre_731; EX_succ_e; succinate transport via diffusion): Succinate [inside] = Succinate [outside]
- VMH SUCCTD: Succinate [peroxisome] => Succinate [cytosol]
- VMH SUCCt: Succinate [cytosol] => Succinate [extracellular]
- VMH SUCCtex: Succinate [extracellular] => Succinate [periplasm]
- VMH SUCCtp: Succinate [cytosol] => Succinate [peroxisome]
- VMH SUCCtpp: Succinate [cytosol] => Succinate [periplasm]
